MIBiG BGC0000347: equibactin

Organism: Streptococcus equi subsp. equi (NCBI taxon 148942)
Biosynthetic class: NRPS, Type I
Locus: AM909652.1, positions 36024-59836
Annotation: completeness unknown, quality questionable.

Compounds
equibactin: bioactivity: siderophore

Genes, in cluster order
eqbA (SEQ1246, CAP20360.1; 126 aa, + strand): putative iron-dependent regulatory protein
eqbB (SEQ1245, CAP20361.1; 249 aa, + strand): putative non-ribosomal peptide synthesis thioesterase. predicted role: biosynthetic, additional; domain order Thioesterase
eqbC (SEQ1244, CAP20362.1; 227 aa, + strand): putative 4'-phosphopantetheinyl transferase superfamily protein. predicted role: biosynthetic, additional; domain order ACPS
eqbD (SEQ1243, CAP20363.1; 527 aa, + strand): equibactin siderophore biosynthetic protein. predicted role: biosynthetic, additional; domain order AMP-binding
eqbE (SEQ1242, CAP20364.1; 2023 aa, + strand): equibactin equibactin nonribosomal peptide synthase protein. predicted role: biosynthetic; domain order PP-binding - Heterocyclization - AMP-binding - PCP - Heterocyclization - PCP
eqbF (SEQ1241, CAP20365.1; 708 aa, + strand): equibactin biosynthetic protein. predicted role: other; domain order cMT
eqbG (SEQ1240, CAP20366.1; 1272 aa, + strand): equibactin nonribosomal peptide synthase protein. predicted role: biosynthetic, additional; domain order Heterocyclization - PP-binding
eqbH (SEQ1239, CAP20367.1; 195 aa, + strand): putative membrane protein
eqbI (SEQ1238, CAP20368.1; 223 aa, + strand): putative transmembrane protein
eqbJ (SEQ1237, CAP20369.1; 458 aa, + strand): putative ABC transporter ATP-binding component. predicted role: transport
eqbK (SEQ1236, CAP20370.1; 585 aa, + strand): ABC transporter, ATP-binding membrane protein. predicted role: transport
eqbL (SEQ1235, CAP20371.1; 581 aa, + strand): ABC transporter ATP-binding membrane protein. predicted role: transport
eqbM (SEQ1234, CAP20372.1; 354 aa, + strand): putative oxidoreductase
eqbN (SEQ1233, CAP20373.1; 301 aa, + strand): putative membrane protein. predicted role: biosynthetic, additional; domains PF00561, Peptidase_S9

Assembly line
Modules named Unk have no recorded position, so they may be out of order or listed twice.
Module Unk01 on eqbD (NRPS type1): adenylation selecting salicylic acid [Sequence-based prediction; Structure-based inference]
Module Unk02 on eqbE (NRPS type1): adenylation selecting cysteine [Sequence-based prediction; Structure-based inference]

References: PMID 18990191